Pathway figure: Ferroptosis
Paper: Fundamental Mechanisms of Regulated Cell Death and Implications for Heart Disease. Dominic P. Del Re, et al. Physiol Rev. 2019 Oct 1;99(4):1765-1817. PMC6890986, F6
Candidate Homo sapiens genes, from OCR of the figure and alias matching: STEAP3, GPX4

Caption: Overview of ferroptosis. Ferroptosis is an iron-dependent form of regulated cell death mediated by lipid peroxidation of cellular membranes, although which damaged membranes induce cell death is not yet clear. Ferroptosis can be initiated by iron overload in which Fenton reaction-produced Fe3+ activates lipoxygenases or by mechanisms that inactivate glutathione peroxidase 4 (GPX4), which opposes lipid peroxidation. GPX4 can be inactivated by extracellular glutamate overload, which inhibits antiporter system xc− . System xc− normally imports cystine, which is converted to cysteine that subsequently generates glutathione (GSH), a cofactor for GPX4. Fe3+ imported through the transferrin receptor (TR) is converted to Fe2+ in endosomes by the metalloreductase six-transmembrane epithelial antigen of prostate 3 (Steap3) and released from endosomes by divalent metal transporter 1 (DMT1). Erastin, sulfasalazine, and sorafenib are small molecules that inhibit system xc− to induce ferroptosis. Ras synthetic lethal 3 (RSL3) and FIN56 are small molecules that inhibit GPX4 also inducing ferroptosis. Ferrostatin-1, liproxstatin-1, vitamin E, and CoQ10 are lipid antioxidants that inhibit ferroptosis. In addition, FIN56 also inhibits CoQ10 through the mevalonate pathway. Deferoxamine (DFO) binds Fe2+ mainly extracellularly, while dexrazoxane and ciclopirox (CPX) bind Fe2+ intracellularly.
